Protoporphyrin-IX biosynthesis in Staphylococcus carnosus (strain TM300)

Class: Porphyrin-containing compound metabolism

Sub-pathway: 5-aminolevulinate from L-glutamyl-tRNA(Glu)
Step 1 of 2: Glutamyl-tRNA reductase, gene hemA (Sca_1278), UniProt B9DND0, EC 1.2.1.70
  (S)-4-amino-5-oxopentanoate + tRNA(Glu) + NADP(+) = L-glutamyl-tRNA(Glu) + NADPH + H(+) [RHEA:12344]
  Evidence for the pathway: by sequence model
Step 2 of 2: Glutamate-1-semialdehyde 2,1-aminomutase 1, gene hemL1 (Sca_1273), UniProt B9DND8, EC 5.4.3.8
  (S)-4-amino-5-oxopentanoate = 5-aminolevulinate [RHEA:14265]
  Cofactors: pyridoxal 5'-phosphate
  Location: Cytoplasm
  Evidence for the pathway: by sequence model
Step 2 of 2: Glutamate-1-semialdehyde 2,1-aminomutase 2, gene hemL2 (Sca_1437), UniProt B9DMX3, EC 5.4.3.8
  (S)-4-amino-5-oxopentanoate = 5-aminolevulinate [RHEA:14265]
  Cofactors: pyridoxal 5'-phosphate
  Location: Cytoplasm
  Evidence for the pathway: by sequence model

Sub-pathway: coproporphyrinogen-III from 5-aminolevulinate
Step 2 of 4: Porphobilinogen deaminase, gene hemC (Sca_1276), UniProt B9DNE1, EC 2.5.1.61
  4 porphobilinogen + H2O = hydroxymethylbilane + 4 NH4(+) [RHEA:13185]
  Cofactors: dipyrromethane
  Function: Tetrapolymerization of the monopyrrole PBG into the hydroxymethylbilane pre-uroporphyrinogen in several discrete steps.
  Evidence for the pathway: by sequence model
Step 4 of 4: Uroporphyrinogen decarboxylase, gene hemE (Sca_1408), UniProt B9DN00, EC 4.1.1.37
  uroporphyrinogen III + 4 H(+) = coproporphyrinogen III + 4 CO2 [RHEA:19865]
  Location: Cytoplasm
  Function: Catalyzes the decarboxylation of four acetate groups of uroporphyrinogen-III to yield coproporphyrinogen-III.
  Evidence for the pathway: by sequence model
